Organism: Rhizobiales
Source: RegPrecise 3
Regulator type: Transcription factor
Regulation mode: repressor
Genomes: Rhizobium sp. NGR234 (4 genes); Brucella melitensis 16M (2 genes); Xanthobacter autotrophicus Py2 (4 genes); Agrobacterium tumefaciens str. C58 (Cereon) (5 genes); Rhizobium leguminosarum bv. viciae 3841 (5 genes); Bradyrhizobium japonicum USDA 110 (3 genes); Rhodopseudomonas palustris CGA009 (2 genes); Mesorhizobium sp. BNC1 (5 genes); Sinorhizobium meliloti 1021 (4 genes); Bartonella quintana str. Toulouse (4 genes); Bradyrhizobium sp. BTAi1 (3 genes); Nitrobacter winogradskyi Nb-255 (3 genes); Rhizobium etli CFN 42 (1 genes); Azorhizobium caulinodans ORS 571 (1 genes)
Most common sites: GTTGCGAATGACTTGCATT, GTTGCAAATGGTTCTCATG, ATTGCAAACCATTTGCAAT, AATGCAAATAGTTTGCAAC, AATGCGAATAAGTTGCAAT, TTTGCAAATGGATCGCAAA

Regulated gene orthologs, most conserved first:
- mntH (Manganese transport protein MntH): 10 of 14 genomes (BMEI0569, Atu1736, RL0940, bll5044, RPA2706, Meso_4120, BBta_4658, Nwi_1912, RHE_CH00878, AZC_3295)
- sitA (Manganese ABC transporter, periplasmic-binding protein SitA): 7 of 14 genomes (NGR_c31020, Xaut_1207, Atu4471, RL3884, Meso_2853, SMc02509, BQ00790)
- sitB (Manganese ABC transporter, ATP-binding protein SitB): 7 of 14 genomes (NGR_c31030, Xaut_1206, Atu4470, RL3885, Meso_2852, SMc02508, BQ00800)
- sitC (Manganese ABC transporter, inner membrane permease protein SitC): 7 of 14 genomes (NGR_c31040, Xaut_1205, Atu4469, RL3886, Meso_2851, SMc02507, BQ00810)
- sitD (Manganese ABC transporter, inner membrane permease protein SitD): 7 of 14 genomes (NGR_c31050, Xaut_1204, Atu4468, RL3887, Meso_2850, SMc02506, BQ00820)
- irr1 (Iron-responsive regulator Irr paralog): 5 of 14 genomes (BMEI1563, bll0768, RPA0424, BBta_0071, Nwi_0035)

Regulog: Mur - Rhizobiales
Biological process: Manganese homeostasis
Effector: Iron ion, (Fe2+)
Regulator family: FUR
